pheomelanin biosynthesis (MetaCyc pathway)

8 reactions in ModelSEED biochemistry, ordered through shared intermediates.

1. O2 + L-Tyrosine => H2O + Dopaquinone
  L-Tyrosine,L-dopa:oxygen oxidoreductase, rxn01497; EC 1.10.3.1, 1.14.18.1
2. L-Cysteine + Dopaquinone <=> Cysteinyldopa
  R08848, rxn15819
3. Dopaquinone + Cysteinyldopa <=> L-Dopa + 5-S-cysteinyldopaquinone
  unnamed reaction, rxn44970
4. 5-S-cysteinyldopaquinone => H2O + H+ + 7-[(2S)-2-amino-2-carboxylatoethyl]-5-hydroxy-2H-1,4-benzothiazine-3-carboxylate
  unnamed reaction, rxn47156
5. 8-[(2S)-2-amino-2-carboxylatoethyl]-5-hydroxy-2H-1,4-benzothiazine-3-carboxylate + 7-[(2S)-2-amino-2-carboxylatoethyl]-5-hydroxy-2H-1,4-benzothiazine-3-carboxylate <=> pheomelanin
  unnamed reaction, rxn41262
6. 2-S-cysteinyldopaquinone => H2O + H+ + 8-[(2S)-2-amino-2-carboxylatoethyl]-5-hydroxy-2H-1,4-benzothiazine-3-carboxylate
  unnamed reaction, rxn41266
7. Dopaquinone + 2-S-cysteinyldopa <=> L-Dopa + 2-S-cysteinyldopaquinone
  unnamed reaction, rxn42683
8. L-Cysteine + Dopaquinone <=> 2-S-cysteinyldopa
  unnamed reaction, rxn46118

Classes: Other Biosynthesis